# CSF3
Organism: Homo sapiens
Identifier: P09919
Protein name: Granulocyte colony-stimulating factor

Regulation collected from pathway and interaction resources:
SPI1 (Transcription factor PU.1) activates CSF3 [SPIKE; PMID 15676205]
Signalling regulators without a cited paper, each activates CSF3: CD48, CSF1, CXCL12, FPR1, IFNG, IL4, SAA1, THPO, TNF [Wang]; KITLG [Cui2007, Wang]
Signalling regulators without a cited paper, each inhibits CSF3: CXCL8, GAB2, PHGDH, TLR2, ZSCAN1 [Wang]
CEBPB (CCAAT/enhancer-binding protein beta) induces transcription of CSF3 [CytReg, ExTRI, KEGG; PMID 12355443, 21455770, 26114754, 7513199]
NFKB1 complex induces transcription of CSF3 [CytReg, ExTRI; PMID 26114754, 7504230, 7513199]
NFKB1+NFKB2 complex induces transcription of CSF3 [CytReg, ExTRI; PMID 26114754, 7504230, 7513199]
NFKB1+REL complex induces transcription of CSF3 [CytReg, ExTRI; PMID 26114754, 7504230, 7513199]
NFKB1+RELA complex induces transcription of CSF3 [CytReg, ExTRI; PMID 26114754, 7504230, 7513199]
NFKB1+RELB complex induces transcription of CSF3 [CytReg, ExTRI; PMID 26114754, 7504230, 7513199]
NFKB2 complex induces transcription of CSF3 [CytReg, ExTRI; PMID 26114754, 7504230, 7513199]
NFKB2+REL complex induces transcription of CSF3 [CytReg, ExTRI; PMID 26114754, 7504230, 7513199]
NFKB2+RELA complex induces transcription of CSF3 [CytReg, ExTRI; PMID 26114754, 7504230, 7513199]
NFKB2+RELB complex induces transcription of CSF3 [CytReg, ExTRI; PMID 26114754, 7504230, 7513199]
REL complex induces transcription of CSF3 [CytReg, ExTRI; PMID 26114754, 7504230, 7513199]
RELA complex induces transcription of CSF3 [CytReg, ExTRI; PMID 26114754, 7504230, 7513199]
RELA+RELB complex induces transcription of CSF3 [CytReg, ExTRI; PMID 26114754, 7504230, 7513199]
RELB complex induces transcription of CSF3 [CytReg, ExTRI; PMID 26114754, 7504230, 7513199]
REL+RELA complex induces transcription of CSF3 [CytReg, ExTRI; PMID 26114754, 7504230, 7513199]
REL+RELB complex induces transcription of CSF3 [CytReg, ExTRI; PMID 26114754, 7504230, 7513199]
EGR1 (Early growth response protein 1) induces transcription of CSF3 [ARACNe-GTEx, CytReg, GEREDB, PAZAR, DoRothEA confidence D; PMID 17171647, 19032775]
NFKB1 (Nuclear factor NF-kappa-B p105 subunit) induces transcription of CSF3 [CytReg, KEGG, RegNetwork, TRED, DoRothEA confidence D; PMID 26114754, 7513199]
RELA (Transcription factor p65) induces transcription of CSF3 [CytReg, ExTRI, RegNetwork, TRED, DoRothEA confidence D; PMID 26114754, 7513199]
AR (Androgen receptor) regulates transcription of CSF3 [HTRIdb; PMID 20610535]
FOS (Protein c-Fos) induces transcription of CSF3 [CytReg, KEGG, PAZAR, DoRothEA confidence D; PMID 22284418]
HSF1 (Heat shock factor protein 1) induces transcription of CSF3 [CytReg, ExTRI; PMID 21455770]
POU2F2 (POU domain, class 2, transcription factor 2) induces transcription of CSF3 [CytReg, ExTRI; PMID 21114628]
STAT3 (Signal transducer and activator of transcription 3) induces transcription of CSF3 [ENCODE-proximal, ExTRI, NTNU.Curated; PMID 15664994]
Binding partners, no direction known: IL11 [Cui2007, Wang]

Intercellular roles and location: extracellular, intracellular, ligand, secreted
SignaLink pathways: JAK/STAT